falcarindiol
Rattus norvegicus, Comparative Toxicogenomics Database, MeSH C034379

Falcarindiol affects the folding of protein:
- Keap1 (PMID 20026152)

Falcarindiol results in decreased activity of protein:
- Keap1 (PMID 20026152)

Interactions in context:
- falcarindiol binds to and results in increased alkylation of KEAP1 protein (PMID 20026152)
- falcarindiol inhibits the reaction [KEAP1 protein results in decreased activity of NFE2L2 protein] (PMID 20026152)
- Glutathione inhibits the reaction [falcarindiol binds to and results in increased alkylation of KEAP1 protein] (PMID 20026152)
